Pathway figure: Inhibition-based therapies targeting B-cell acute lymphoblastic leukemia
Paper: Targeted therapies in pediatric B-Cell acute lymphoblastic leukemia: mechanisms, efficacy, and future directions. Valeria Correa-Carranza, et al. Front Pharmacol. 2026 Jan 28;17(NA). PMC12891086, F2

Caption: Inhibition-based therapies targeting B-cell acute lymphoblastic leukemia. (A) Proteasome inhibitors. Bortezomib block the activity of the 26S proteasome in leukemic blast cells, leading to impaired degradation of regulatory and misfolded proteins. This results in disruption of cell-cycle control, induction of apoptotic signaling pathways, and ultimately the elimination of leukemic blasts. (B) Protein kinase and cell-cycle inhibitors. Small-molecule inhibitors targeting key signaling pathways involved in leukemic cell proliferation and survival include tyrosine kinase inhibitors (e.g., dasatinib, imatinib, and lestaurtinib), inhibitors of the PI3K–AKT–mTOR pathway (e.g., temsirolimus and everolimus), and CDK4/6 inhibitors (e.g., palbociclib). By suppressing oncogenic signaling, inhibiting cellular growth and protein synthesis, and inducing cell-cycle arrest through Rb–E2F blockade, these agents promote growth inhibition and apoptotic cell death, ultimately resulting in the elimination of leukemic blasts. Created in BioRender. CORREA, V. (2026) https://BioRender.com/nmbkbkx
